Pathway figure: Abiraterone acetate mode of action and chemical structure
Paper: Novel Therapeutic Strategies for Metastatic Prostate Cancer in the Post-Docetaxel Setting. Oliver Sartor, et al. Oncologist. 2011 Nov;16(11):1487-1497. PMC3233282, F3

Caption: Abiraterone acetate mode of action and chemical structure. (A): The cytochrome P450 enzyme CYP17 and steroids. Androgen biosynthesis pathway. The physiological effects of abiraterone acetate on steroidogenesis are indicated by arrows next to each steroid precursor. Abiraterone acetate inhibits 17α-hydroxylase (blunt arrow), causing a decline in serum cortisol and a consequent rise in adrenocorticotrophic hormone (ACTH) (broken arrow). This, in turn, results in a rise in deoxycorticosterone and corticosterone by approximately 10- and 40-fold, respectively. The elevated deoxycorticosterone levels result in the expected toxicities of secondary mineralocorticoid syndrome. Abiraterone acetate also inhibits C17,20-lyase (blunt arrow), resulting in significant declines in dehydroepiandrosterone (DHEA), androstenedione, and testosterone. Aldosterone levels fall as a result of suppression of the renin–angiotensin pathway by high levels of deoxycorticosterone. However, there is a fourfold increase in 11-deoxycortisol, which may be a result of the higher ACTH levels driving the partial reversal of the activity of 17α-hydroxylase but not C17,20-lyase. (B): Chemical structures of abiraterone acetate and abiraterone [].Reprinted from Ang JE, Olmos D, de Bono JS. CYP17 blockade by abiraterone: Further evidence for frequent continued hormone-dependence in castration-resistant prostate cancer. Br J Cancer 2009;100:671–675, Copyright 2009, with permission from Macmillan Publishers Ltd.
